Kinetic measurements of one enzymatic reaction
Apis mellifera: alpha-glucosidase (EC 3.2.1.20), Q17058. Source: Purification and substrate specificity of honeybee, Apis mellifera L., alpha-glucosidase III (PMID 11515546).
  forward direction; rate law Michaelis-Menten; pH 5.5, 35 °C; concentration(unknown compound) 0.006 mg/ml, kcat 5.7 s^-1, Km(Maltotetraose) 0.016 M, Vmax 0.01508 g/(s g, kcat/Km(Maltotetraose) 356 M^-1 s^-1, concentration(Maltotetraose) 0.01 to 0.04 M
Aspergillus nidulans: alpha-glucosidase (EC 3.2.1.20).
  forward direction; rate law Michaelis-Menten; recombinant; pH 5.5, 45 °C; Km(Maltotetraose) 0.00064 M, kcat/Km(Maltotetraose) 7.7e+04 M^-1 s^-1, kcat 49 s^-1
Bacillus sp.: alpha-glucosidase (EC 3.2.1.20).
  forward direction; recombinant; pH 6, 55 °C; Vmax 0.00062 mol s^-1 g^-1, Km(Maltotetraose) 0.0133 M
Mortierella alliacea: alpha-glucosidase (EC 3.2.1.20), agdA (Q876Z7). Source: Purification and characterization of a novel fungal alpha-glucosidase from Mortierella alliacea with high starch-hydrolytic activity (PMID 12506981).
  forward direction; rate law Michaelis-Menten; pH 5, 37 °C; Vmax 0.1113 g/(s g, concentration(unknown compound) 0.0082 mg/ml, kcat/Km(Maltotetraose) 2.39e+04 M^-1 s^-1, Km(Maltotetraose) 0.0024 M, kcat 56.9 s^-1
Oryctolagus cuniculus: alpha-glucosidase (EC 3.2.1.20).
  forward direction; rate law Substrate inhibition; pH 7, 37 °C; Vmax 3.833e-06 ± 5e-07 M s^-1, Km(Maltotetraose) 0.00029 ± 1e-05 M, Vmax/Km(Maltotetraose) 0.01317 s^-1, Ki(Maltotetraose) 0.0024 M

Reaction: H2O + Maltotetraose <-> alpha-D-Glucose + Maltotriose (SABIO-RK)
MetaNetX Reaction: MNXR126407
Rhea Reaction: 29632